4-methyl-trans-pent-2-enoyl-ACP (cpd11548) in ModelSEED biochemistry

formula C17H29N2O8PRS, charge -1, mass 453.0

Formed in:
- 4-methyl-3-hydroxy-pentanoyl-ACP <=> H2O + 4-methyl-trans-pent-2-enoyl-ACP (rxn05411, EC 4.2.1.0)
Consumed in:
- NADPH + H+ + 4-methyl-trans-pent-2-enoyl-ACP <=> NADP + 4-methyl-pentanoyl-ACP (rxn05412, EC 1.3.1.0)
- NADH + H+ + 4-methyl-trans-pent-2-enoyl-ACP <=> NAD + 4-methyl-pentanoyl-ACP (rxn05445, EC 1.3.1.0)